Tetradecanoylphorbol Acetate (part 17 of 18)
Homo sapiens, Comparative Toxicogenomics Database, MeSH D013755

- 4-toluenesulfonyl fluoride inhibits the reaction [[[Guanosine 5'-O-(3-Thiotriphosphate) co-treated with Tetradecanoylphorbol Acetate] results in increased positive regulation of phospholipase A2 activity] which results in increased abundance of Arachidonic Acid], in Blood Platelets (PMID 8928743)
- Aristolochic Acids inhibits the reaction [[Guanosine 5'-O-(3-Thiotriphosphate) co-treated with Tetradecanoylphorbol Acetate] results in increased positive regulation of phospholipase A2 activity], in Blood Platelets (PMID 8928743)
- Aristolochic Acids inhibits the reaction [[[Guanosine 5'-O-(3-Thiotriphosphate) co-treated with Tetradecanoylphorbol Acetate] results in increased positive regulation of phospholipase A2 activity] which results in increased abundance of Arachidonic Acid], in Blood Platelets (PMID 8928743)
- Ethanol promotes the reaction [[Guanosine 5'-O-(3-Thiotriphosphate) co-treated with Tetradecanoylphorbol Acetate] results in increased positive regulation of phospholipase A2 activity], in Blood Platelets (PMID 8928743)
- Ethanol promotes the reaction [[[Guanosine 5'-O-(3-Thiotriphosphate) co-treated with Tetradecanoylphorbol Acetate] results in increased positive regulation of phospholipase A2 activity] which results in increased abundance of Arachidonic Acid], in Blood Platelets (PMID 8928743)
- [Guanosine 5'-O-(3-Thiotriphosphate) co-treated with Tetradecanoylphorbol Acetate] results in increased positive regulation of phospholipase A2 activity, in Blood Platelets (PMID 8928743)
- [[Guanosine 5'-O-(3-Thiotriphosphate) co-treated with Tetradecanoylphorbol Acetate] results in increased positive regulation of phospholipase A2 activity] which results in increased abundance of Arachidonic Acid, in Blood Platelets (PMID 8928743)
- Masoprocol inhibits the reaction [[Guanosine 5'-O-(3-Thiotriphosphate) co-treated with Tetradecanoylphorbol Acetate] results in increased positive regulation of phospholipase A2 activity], in Blood Platelets (PMID 8928743)
- Masoprocol inhibits the reaction [[[Guanosine 5'-O-(3-Thiotriphosphate) co-treated with Tetradecanoylphorbol Acetate] results in increased positive regulation of phospholipase A2 activity] which results in increased abundance of Arachidonic Acid], in Blood Platelets (PMID 8928743)
- Quercetin inhibits the reaction [[Guanosine 5'-O-(3-Thiotriphosphate) co-treated with Tetradecanoylphorbol Acetate] results in increased positive regulation of phospholipase A2 activity], in Blood Platelets (PMID 8928743)
- Quercetin inhibits the reaction [[[Guanosine 5'-O-(3-Thiotriphosphate) co-treated with Tetradecanoylphorbol Acetate] results in increased positive regulation of phospholipase A2 activity] which results in increased abundance of Arachidonic Acid], in Blood Platelets (PMID 8928743)
- Quinacrine inhibits the reaction [[Guanosine 5'-O-(3-Thiotriphosphate) co-treated with Tetradecanoylphorbol Acetate] results in increased positive regulation of phospholipase A2 activity], in Blood Platelets (PMID 8928743)
- Quinacrine inhibits the reaction [[[Guanosine 5'-O-(3-Thiotriphosphate) co-treated with Tetradecanoylphorbol Acetate] results in increased positive regulation of phospholipase A2 activity] which results in increased abundance of Arachidonic Acid], in Blood Platelets (PMID 8928743)
- Tetradecanoylphorbol Acetate promotes the reaction [Guanosine 5'-O-(3-Thiotriphosphate) results in increased positive regulation of phospholipase A2 activity], in Blood Platelets (PMID 8928743)
- Tetradecanoylphorbol Acetate promotes the reaction [[Guanosine 5'-O-(3-Thiotriphosphate) results in increased positive regulation of phospholipase A2 activity] which results in increased abundance of Arachidonic Acid], in Blood Platelets (PMID 8928743)
- Ethanol inhibits the reaction [[Guanosine 5'-O-(3-Thiotriphosphate) co-treated with Tetradecanoylphorbol Acetate] results in increased positive regulation of phospholipase D activity], in Blood Platelets (PMID 8928743)
- Ethanol inhibits the reaction [[[Guanosine 5'-O-(3-Thiotriphosphate) co-treated with Tetradecanoylphorbol Acetate] results in increased positive regulation of phospholipase D activity] which results in increased abundance of Phosphatidic Acids], in Blood Platelets (PMID 8928743)
- Ethanol inhibits the reaction [Tetradecanoylphorbol Acetate results in increased positive regulation of phospholipase D activity], in Blood Platelets (PMID 8928743)
- Ethanol inhibits the reaction [[Tetradecanoylphorbol Acetate results in increased positive regulation of phospholipase D activity] which results in increased abundance of phosphatidylethanol], in Blood Platelets (PMID 8928743)
- [Guanosine 5'-O-(3-Thiotriphosphate) co-treated with Tetradecanoylphorbol Acetate] results in increased positive regulation of phospholipase D activity, in Blood Platelets (PMID 8928743)
- [[Guanosine 5'-O-(3-Thiotriphosphate) co-treated with Tetradecanoylphorbol Acetate] results in increased positive regulation of phospholipase D activity] which results in increased abundance of Phosphatidic Acids, in Blood Platelets (PMID 8928743)
- [[Guanosine 5'-O-(3-Thiotriphosphate) co-treated with Tetradecanoylphorbol Acetate] results in increased positive regulation of phospholipase D activity] which results in increased abundance of phosphatidylethanol, in Blood Platelets (PMID 8928743)
- Guanosine 5'-O-(3-Thiotriphosphate) promotes the reaction [Tetradecanoylphorbol Acetate results in increased positive regulation of phospholipase D activity], in Blood Platelets (PMID 8928743)
- Guanosine 5'-O-(3-Thiotriphosphate) promotes the reaction [[Tetradecanoylphorbol Acetate results in increased positive regulation of phospholipase D activity] which results in increased abundance of Phosphatidic Acids], in Blood Platelets (PMID 8928743)
- Guanosine 5'-O-(3-Thiotriphosphate) promotes the reaction [[Tetradecanoylphorbol Acetate results in increased positive regulation of phospholipase D activity] which results in increased abundance of phosphatidylethanol], in Blood Platelets (PMID 8928743)
- Quercetin inhibits the reaction [[Guanosine 5'-O-(3-Thiotriphosphate) co-treated with Tetradecanoylphorbol Acetate] results in increased positive regulation of phospholipase D activity], in Blood Platelets (PMID 8928743)
- Quercetin inhibits the reaction [[[Guanosine 5'-O-(3-Thiotriphosphate) co-treated with Tetradecanoylphorbol Acetate] results in increased positive regulation of phospholipase D activity] which results in increased abundance of Phosphatidic Acids], in Blood Platelets (PMID 8928743)
- Quinacrine inhibits the reaction [[Guanosine 5'-O-(3-Thiotriphosphate) co-treated with Tetradecanoylphorbol Acetate] results in increased positive regulation of phospholipase D activity], in Blood Platelets (PMID 8928743)
- Quinacrine inhibits the reaction [[[Guanosine 5'-O-(3-Thiotriphosphate) co-treated with Tetradecanoylphorbol Acetate] results in increased positive regulation of phospholipase D activity] which results in increased abundance of Phosphatidic Acids], in Blood Platelets (PMID 8928743)
- Tetradecanoylphorbol Acetate promotes the reaction [Guanosine 5'-O-(3-Thiotriphosphate) results in increased positive regulation of phospholipase D activity], in Blood Platelets (PMID 8928743)
- Tetradecanoylphorbol Acetate promotes the reaction [[Guanosine 5'-O-(3-Thiotriphosphate) results in increased positive regulation of phospholipase D activity] which results in increased abundance of Phosphatidic Acids], in Blood Platelets (PMID 8928743)
- Tetradecanoylphorbol Acetate promotes the reaction [[Guanosine 5'-O-(3-Thiotriphosphate) results in increased positive regulation of phospholipase D activity] which results in increased abundance of phosphatidylethanol], in Blood Platelets (PMID 8928743)
- Tetradecanoylphorbol Acetate results in increased positive regulation of phospholipase D activity, in Blood Platelets (PMID 8928743)
- [Tetradecanoylphorbol Acetate results in increased positive regulation of phospholipase D activity] which results in increased abundance of Phosphatidic Acids, in Blood Platelets (PMID 8928743)
- [Tetradecanoylphorbol Acetate results in increased positive regulation of phospholipase D activity] which results in increased abundance of phosphatidylethanol, in Blood Platelets (PMID 8928743)
- geraniol inhibits the reaction [[Tetradecanoylphorbol Acetate co-treated with Calcimycin] results in increased positive regulation of protein import into nucleus], in Mast Cells, Cell Line (PMID 30254419)
- geraniol inhibits the reaction [[[Tetradecanoylphorbol Acetate co-treated with Calcimycin] results in increased positive regulation of protein import into nucleus] which affects the localization of RELA protein], in Mast Cells, Cell Line (PMID 30254419)
- Luteolin analog inhibits the reaction [Tetradecanoylphorbol Acetate results in increased positive regulation of protein import into nucleus], in MCF-7 Cells (PMID 30133131)
- Luteolin analog inhibits the reaction [[Tetradecanoylphorbol Acetate results in increased positive regulation of protein import into nucleus] which affects the localization of JUN protein], in MCF-7 Cells (PMID 30133131)
- Luteolin analog inhibits the reaction [[Tetradecanoylphorbol Acetate results in increased positive regulation of protein import into nucleus] which affects the localization of RELA protein], in MCF-7 Cells (PMID 30133131)
- pyrazolanthrone inhibits the reaction [Tetradecanoylphorbol Acetate results in increased positive regulation of protein import into nucleus], in MCF-7 Cells (PMID 30133131)
- pyrazolanthrone inhibits the reaction [[Tetradecanoylphorbol Acetate results in increased positive regulation of protein import into nucleus] which affects the localization of JUN protein], in MCF-7 Cells (PMID 30133131)
- pyrazolanthrone inhibits the reaction [[Tetradecanoylphorbol Acetate results in increased positive regulation of protein import into nucleus] which affects the localization of RELA protein], in MCF-7 Cells (PMID 30133131)
- [Tetradecanoylphorbol Acetate co-treated with Calcimycin] results in increased positive regulation of protein import into nucleus, in Mast Cells, Cell Line (PMID 30254419)
- [[Tetradecanoylphorbol Acetate co-treated with Calcimycin] results in increased positive regulation of protein import into nucleus] which affects the localization of RELA protein, in Mast Cells, Cell Line (PMID 30254419)
- Tetradecanoylphorbol Acetate results in increased positive regulation of protein import into nucleus, in MCF-7 Cells (PMID 30133131)
- [Tetradecanoylphorbol Acetate results in increased positive regulation of protein import into nucleus] which affects the localization of FOS protein, in MCF-7 Cells (PMID 30133131)
- [Tetradecanoylphorbol Acetate results in increased positive regulation of protein import into nucleus] which affects the localization of JUN protein, in MCF-7 Cells (PMID 30133131)
- [Tetradecanoylphorbol Acetate results in increased positive regulation of protein import into nucleus] which affects the localization of NFKB1 protein, in MCF-7 Cells (PMID 30133131)
- [Tetradecanoylphorbol Acetate results in increased positive regulation of protein import into nucleus] which affects the localization of RELA protein, in MCF-7 Cells (PMID 30133131)
- [Tetradecanoylphorbol Acetate results in increased positive regulation of protein import into nucleus] which affects the localization of STAT3 protein, in MCF-7 Cells (PMID 30133131)
- antroquinonol inhibits the reaction [Tetradecanoylphorbol Acetate results in increased positive regulation of protein kinase B signaling], in MCF-7 Cells (PMID 25656647)
- Docosahexaenoic Acids inhibits the reaction [Tetradecanoylphorbol Acetate affects positive regulation of protein kinase B signaling], in MCF-7 Cells (PMID 23288142)
- Tetradecanoylphorbol Acetate affects positive regulation of protein kinase B signaling, in MCF-7 Cells (PMID 23288142)
- Tetradecanoylphorbol Acetate results in increased positive regulation of protein kinase B signaling, in MCF-7 Cells (PMID 25656647)
- 2-(1-(3-dimethylaminopropyl)-5-methoxyindol-3-yl)-3-(1H-indol-3-yl)maleimide inhibits the reaction [Tetradecanoylphorbol Acetate results in increased positive regulation of protein kinase C activity], in Prostate, Cell Line, Tumor (PMID 18313772)
- bisindolylmaleimide I inhibits the reaction [Tetradecanoylphorbol Acetate results in increased positive regulation of protein kinase C activity], in Neutrophils, Cells, Cultured (PMID 25980585)
- bisindolylmaleimide I inhibits the reaction [Tetradecanoylphorbol Acetate results in increased positive regulation of protein kinase C activity], in Prostate, Cell Line, Tumor (PMID 18313772)
- chelerythrine inhibits the reaction [Tetradecanoylphorbol Acetate results in increased positive regulation of protein kinase C activity], in Prostate, Cell Line, Tumor (PMID 18313772)
- Go 6976 inhibits the reaction [Tetradecanoylphorbol Acetate results in increased positive regulation of protein kinase C activity], in Prostate, Cell Line, Tumor (PMID 18313772)
- Ro 31-8220 inhibits the reaction [Tetradecanoylphorbol Acetate results in increased positive regulation of protein kinase C activity], in Prostate, Cell Line, Tumor (PMID 18313772)
- Staurosporine inhibits the reaction [Tetradecanoylphorbol Acetate results in increased positive regulation of protein kinase C activity], in Prostate, Cell Line, Tumor (PMID 18313772)
- Tetradecanoylphorbol Acetate results in increased positive regulation of protein kinase C activity, in Neutrophils, Cells, Cultured (PMID 25980585)
- Tetradecanoylphorbol Acetate results in increased positive regulation of protein kinase C activity, in Prostate, Cell Line, Tumor (PMID 18313772)
- Docosahexaenoic Acids inhibits the reaction [Tetradecanoylphorbol Acetate affects positive regulation of protein kinase C signaling], in MCF-7 Cells (PMID 23288142)
- Tetradecanoylphorbol Acetate affects positive regulation of protein kinase C signaling, in MCF-7 Cells (PMID 23288142)
- [Tetradecanoylphorbol Acetate co-treated with Calcimycin] results in increased positive regulation of protein localization to membrane, in Mast Cells, Cell Line, Tumor (PMID 16532021)
- [[Tetradecanoylphorbol Acetate co-treated with Calcimycin] results in increased positive regulation of protein localization to membrane] which affects the localization of PRKCA protein, in Mast Cells, Cell Line, Tumor (PMID 16532021)
- [[Tetradecanoylphorbol Acetate co-treated with Calcimycin] results in increased positive regulation of protein localization to membrane] which affects the localization of PRKCB protein, in Mast Cells, Cell Line, Tumor (PMID 16532021)
- [[Tetradecanoylphorbol Acetate co-treated with Calcimycin] results in increased positive regulation of protein localization to membrane] which affects the localization of PRKCZ protein, in Mast Cells, Cell Line, Tumor (PMID 16532021)
- Tetradecanoylphorbol Acetate results in increased positive regulation of protein localization to nucleus, in Cell Line, Tumor (PMID 31545954)
- [Tetradecanoylphorbol Acetate results in increased positive regulation of protein localization to nucleus] which affects the localization of NFKB1 protein, in Cell Line, Tumor (PMID 31545954)
- [Tetradecanoylphorbol Acetate results in increased positive regulation of protein localization to nucleus] which affects the localization of RELA protein, in Cell Line, Tumor (PMID 31545954)
- tomatidine inhibits the reaction [Tetradecanoylphorbol Acetate results in increased positive regulation of protein localization to nucleus], in Cell Line, Tumor (PMID 31545954)
- Tetradecanoylphorbol Acetate results in increased positive regulation of protein localization to plasma membrane, in Jurkat Cells (PMID 8662792)
- Tetradecanoylphorbol Acetate results in increased positive regulation of protein phosphorylation, in Blood, T-Lymphocytes, Cells, Cultured (PMID 8662792)
- 6-hydroxy-2,5,7,8-tetramethylchroman-2-carboxylic acid inhibits the reaction [Tetradecanoylphorbol Acetate results in increased positive regulation of reactive oxygen species biosynthetic process], in Erythroblasts, Cell Line, Tumor (PMID 20523355)
- acetovanillone inhibits the reaction [Tetradecanoylphorbol Acetate results in increased positive regulation of reactive oxygen species biosynthetic process], in Neutrophils (PMID 17109845)
- Acetylcysteine inhibits the reaction [Tetradecanoylphorbol Acetate results in increased positive regulation of reactive oxygen species biosynthetic process], in Erythroblasts, Cell Line, Tumor (PMID 20523355)
- CSF3 protein promotes the reaction [tamibarotene promotes the reaction [Tetradecanoylphorbol Acetate results in increased positive regulation of reactive oxygen species biosynthetic process]], in Fetal Blood, Hematopoietic Stem Cells, Cells, Cultured (PMID 27737899)
- CSF3 protein promotes the reaction [Tetradecanoylphorbol Acetate results in increased positive regulation of reactive oxygen species biosynthetic process], in Fetal Blood, Hematopoietic Stem Cells, Cells, Cultured (PMID 27737899)
- dehydroevodiamine inhibits the reaction [Tetradecanoylphorbol Acetate results in increased positive regulation of reactive oxygen species biosynthetic process], in Neutrophils (PMID 17109845)
- diphenyleneiodonium inhibits the reaction [Tetradecanoylphorbol Acetate results in increased positive regulation of reactive oxygen species biosynthetic process], in Neutrophils (PMID 17109845)
- diphenyleneiodonium inhibits the reaction [Tetradecanoylphorbol Acetate results in increased positive regulation of reactive oxygen species biosynthetic process], in Erythroblasts, Cell Line, Tumor (PMID 20523355)
- Drugs, Chinese Herbal inhibits the reaction [Tetradecanoylphorbol Acetate results in increased positive regulation of reactive oxygen species biosynthetic process], in Neutrophils (PMID 17109845)
- evodiamine inhibits the reaction [Tetradecanoylphorbol Acetate results in increased positive regulation of reactive oxygen species biosynthetic process], in Neutrophils (PMID 17109845)
- Fat Emulsions, Intravenous inhibits the reaction [Tetradecanoylphorbol Acetate results in increased positive regulation of reactive oxygen species biosynthetic process], in Blood (PMID 26162596)
- futoquinol inhibits the reaction [Tetradecanoylphorbol Acetate results in increased positive regulation of reactive oxygen species biosynthetic process], in Neutrophils (PMID 16724856)
- Lipofundin inhibits the reaction [Tetradecanoylphorbol Acetate results in increased positive regulation of reactive oxygen species biosynthetic process], in Blood (PMID 26162596)
- MitoTEMPO inhibits the reaction [[Tetradecanoylphorbol Acetate co-treated with Adenosine Triphosphate] results in increased positive regulation of reactive oxygen species biosynthetic process], in Monocytes, Cell Line, Tumor (PMID 24158569)
- MitoTEMPO inhibits the reaction [[Tetradecanoylphorbol Acetate co-treated with nickel chloride] results in increased positive regulation of reactive oxygen species biosynthetic process], in Monocytes, Cell Line, Tumor (PMID 24158569)
- piperkadsin A inhibits the reaction [Tetradecanoylphorbol Acetate results in increased positive regulation of reactive oxygen species biosynthetic process], in Neutrophils (PMID 16724856)
- piperkadsin B inhibits the reaction [Tetradecanoylphorbol Acetate results in increased positive regulation of reactive oxygen species biosynthetic process], in Neutrophils (PMID 16724856)
- piperlactam S inhibits the reaction [Tetradecanoylphorbol Acetate results in increased positive regulation of reactive oxygen species biosynthetic process], in Neutrophils (PMID 16724856)
- Quercetin inhibits the reaction [Tetradecanoylphorbol Acetate results in increased positive regulation of reactive oxygen species biosynthetic process], in Erythroblasts, Cell Line, Tumor (PMID 20523355)
- Resveratrol inhibits the reaction [Tetradecanoylphorbol Acetate results in increased positive regulation of reactive oxygen species biosynthetic process], in Lung, Cell Line, Tumor (PMID 22696189)
- Resveratrol inhibits the reaction [Tetradecanoylphorbol Acetate results in increased positive regulation of reactive oxygen species biosynthetic process], in HeLa Cells (PMID 22696189)
- rutecarpine inhibits the reaction [Tetradecanoylphorbol Acetate results in increased positive regulation of reactive oxygen species biosynthetic process], in Neutrophils (PMID 17109845)
- Synephrine inhibits the reaction [Tetradecanoylphorbol Acetate results in increased positive regulation of reactive oxygen species biosynthetic process], in Neutrophils (PMID 17109845)
- [tamibarotene co-treated with CSF3 protein] promotes the reaction [Tetradecanoylphorbol Acetate results in increased positive regulation of reactive oxygen species biosynthetic process], in Bone Marrow, Granulocyte Precursor Cells, Tumor Cells, Cultured (PMID 27737899)
- tamibarotene promotes the reaction [CSF3 protein promotes the reaction [Tetradecanoylphorbol Acetate results in increased positive regulation of reactive oxygen species biosynthetic process]], in Fetal Blood, Hematopoietic Stem Cells, Cells, Cultured (PMID 27737899)
- tamibarotene promotes the reaction [CSF3 protein promotes the reaction [Tetradecanoylphorbol Acetate results in increased positive regulation of reactive oxygen species biosynthetic process]], in Bone Marrow, Granulocyte Precursor Cells, Tumor Cells, Cultured (PMID 27737899)
- tamibarotene promotes the reaction [Tetradecanoylphorbol Acetate results in increased positive regulation of reactive oxygen species biosynthetic process], in Fetal Blood, Hematopoietic Stem Cells, Cells, Cultured (PMID 27737899)
- [Tetradecanoylphorbol Acetate co-treated with Adenosine Triphosphate] results in increased positive regulation of reactive oxygen species biosynthetic process, in Monocytes, Cell Line, Tumor (PMID 24158569)
- [Tetradecanoylphorbol Acetate co-treated with nickel chloride] results in increased positive regulation of reactive oxygen species biosynthetic process, in Monocytes, Cell Line, Tumor (PMID 24158569)
- Tetradecanoylphorbol Acetate results in increased positive regulation of reactive oxygen species biosynthetic process, in Neutrophils (PMID 16724856, 17109845)
- Tetradecanoylphorbol Acetate results in increased positive regulation of reactive oxygen species biosynthetic process, in Blood (PMID 26162596)
- Tetradecanoylphorbol Acetate results in increased positive regulation of reactive oxygen species biosynthetic process, in Lung, Cell Line, Tumor (PMID 22696189)
- Tetradecanoylphorbol Acetate results in increased positive regulation of reactive oxygen species biosynthetic process, in HeLa Cells (PMID 22696189)
- Tetradecanoylphorbol Acetate results in increased positive regulation of reactive oxygen species biosynthetic process, in Erythroblasts, Cell Line, Tumor (PMID 20523355)
- Tetradecanoylphorbol Acetate results in increased positive regulation of reactive oxygen species biosynthetic process, in Fetal Blood, Hematopoietic Stem Cells, Cells, Cultured (PMID 27737899)
- Tetradecanoylphorbol Acetate results in increased positive regulation of reactive oxygen species biosynthetic process, in Bone Marrow, Granulocyte Precursor Cells, Tumor Cells, Cultured (PMID 27737899)
- Tetradecanoylphorbol Acetate results in increased positive regulation of reactive oxygen species biosynthetic process, in Myeloid Progenitor Cells, Cell Line, Tumor (PMID 32587277)
- [Thiophanate co-treated with Tetradecanoylphorbol Acetate co-treated with thiacloprid] promotes the reaction [Zymosan results in increased positive regulation of reactive oxygen species biosynthetic process], in Macrophages (PMID 35395341)
- trans-N-p-coumaroyl tyramine inhibits the reaction [Tetradecanoylphorbol Acetate results in increased positive regulation of reactive oxygen species biosynthetic process], in Neutrophils (PMID 16724856)
- [Tetradecanoylphorbol Acetate results in decreased activity of NTS protein] which results in decreased positive regulation of receptor internalization, in Prostate, Cell Line, Tumor (PMID 18313772)
- [[Tetradecanoylphorbol Acetate results in decreased activity of NTS protein] which results in decreased positive regulation of receptor internalization] which results in decreased uptake of NTS protein, in Prostate, Cell Line, Tumor (PMID 18313772)
- Tetradecanoylphorbol Acetate inhibits the reaction [F2 protein results in increased positive regulation of release of sequestered calcium ion into cytosol], in Blood Platelets, Cells, Cultured (PMID 2125206)
- Cannabidiol inhibits the reaction [Tetradecanoylphorbol Acetate results in increased positive regulation of respiratory burst], in Neutrophils (PMID 28935932)
- Tetradecanoylphorbol Acetate results in increased positive regulation of respiratory burst, in Neutrophils (PMID 28935932)
- Catechin analog inhibits the reaction [Tetradecanoylphorbol Acetate results in increased positive regulation of superoxide anion generation], in Neutrophils, Cells, Cultured (PMID 26187476)
- Curcumin inhibits the reaction [[Tetradecanoylphorbol Acetate results in increased positive regulation of superoxide anion generation] which results in increased abundance of Superoxides], in HL-60 Cells (PMID 10517978)
- diphenyleneiodonium inhibits the reaction [Tetradecanoylphorbol Acetate results in increased positive regulation of superoxide anion generation], in Blood, Neutrophils, Cells, Cultured (PMID 12388057)
- diphenyliodonium inhibits the reaction [Tetradecanoylphorbol Acetate results in increased positive regulation of superoxide anion generation], in Neutrophils, Cells, Cultured (PMID 25980585)
- epicatechin gallate inhibits the reaction [Tetradecanoylphorbol Acetate results in increased positive regulation of superoxide anion generation], in Neutrophils, Cells, Cultured (PMID 26187476)
- [epigallocatechin gallate co-treated with gallocatechol co-treated with epicatechin gallate co-treated with Catechin analog] inhibits the reaction [Tetradecanoylphorbol Acetate results in increased positive regulation of superoxide anion generation], in Neutrophils, Cells, Cultured (PMID 26187476)
- epigallocatechin gallate inhibits the reaction [Tetradecanoylphorbol Acetate results in increased positive regulation of superoxide anion generation], in Neutrophils, Cells, Cultured (PMID 26187476)
- gallocatechol inhibits the reaction [Tetradecanoylphorbol Acetate results in increased positive regulation of superoxide anion generation], in Neutrophils, Cells, Cultured (PMID 26187476)
- Itraconazole inhibits the reaction [Tetradecanoylphorbol Acetate results in increased positive regulation of superoxide anion generation], in Blood, Neutrophils, Cells, Cultured (PMID 12388057)
- phenanthrene inhibits the reaction [Tetradecanoylphorbol Acetate results in increased positive regulation of superoxide anion generation], in Neutrophils, Cells, Cultured (PMID 20238386)
- PR 39 inhibits the reaction [Tetradecanoylphorbol Acetate results in increased positive regulation of superoxide anion generation], in Blood, Neutrophils, Cells, Cultured (PMID 12388057)
- Proadifen inhibits the reaction [Tetradecanoylphorbol Acetate results in increased positive regulation of superoxide anion generation], in Blood, Neutrophils, Cells, Cultured (PMID 12388057)
- Resveratrol analog inhibits the reaction [Tetradecanoylphorbol Acetate results in increased positive regulation of superoxide anion generation], in HL-60 Cells (PMID 27159630)
- Ro 31-8220 inhibits the reaction [Tetradecanoylphorbol Acetate results in increased positive regulation of superoxide anion generation], in Neutrophils, Cells, Cultured (PMID 21457779)
- Tetradecanoylphorbol Acetate results in increased positive regulation of superoxide anion generation, in Neutrophils, Cells, Cultured (PMID 20238386, 21457779, 25980585)
- Tetradecanoylphorbol Acetate results in increased positive regulation of superoxide anion generation, in Blood, Neutrophils, Cells, Cultured (PMID 12388057)
- Tetradecanoylphorbol Acetate results in increased positive regulation of superoxide anion generation, in HL-60 Cells (PMID 27159630)
- Tetradecanoylphorbol Acetate results in increased positive regulation of superoxide anion generation, in Monocyte-Macrophage Precursor Cells, Cell Line, Tumor (PMID 27816504)
- [Tetradecanoylphorbol Acetate results in increased positive regulation of superoxide anion generation] which results in increased abundance of Superoxides, in HL-60 Cells (PMID 10517978)
- yakuchinone-A inhibits the reaction [[Tetradecanoylphorbol Acetate results in increased positive regulation of superoxide anion generation] which results in increased abundance of Superoxides], in HL-60 Cells (PMID 10517978)
- yakuchinone B inhibits the reaction [[Tetradecanoylphorbol Acetate results in increased positive regulation of superoxide anion generation] which results in increased abundance of Superoxides], in HL-60 Cells (PMID 10517978)
- [Tetradecanoylphorbol Acetate co-treated with Ionomycin] results in increased positive regulation of T cell activation, in T-Lymphocytes, Regulatory (PMID 29317916)
- [Tetradecanoylphorbol Acetate co-treated with Ionomycin] results in increased positive regulation of T cell activation, in CD4-Positive T-Lymphocytes (PMID 28463086)
